Data on one enzyme class from the literature (BRENDA) (part 6 of 21)
Reaction: Release of an N-terminal amino acid, Xaa-/-Yaa- from a peptide, amide or arylamide. Xaa is preferably Ala, but may be most amino acids including Pro (slow action). When a terminal hydrophobic residue is followed by a prolyl residue, the two may be released as an intact Xaa-Pro dipeptide

Activators (+):
- 4fold up-regulation in case of oxygen or phosphorus deficit, but not in case of nitrogen or carbon deficit; Escherichia coli [Jankiewicz 2003]
- APN expression is augmented by angiotensin-III stimulation in a dose-dependent manner; Homo sapiens [Teranishi 2008]
- CD13 expression is regulated by differentiation agents, such as phorbol esters, transforming growth factor-beta, interleukin-4 and interleukin-10; Homo sapiens [Mina-Osorio 2008]
- angiopoietin-1 enhances CD13 expression in a dose-dependent manner; Homo sapiens [Cai 2008]
- infusions of goats in arterial plasma with free amino acids, peptide-bound amino acids, and casein increase enzyme abundance in caprine mammary gland; Capra hircus [Mabjeesh 2005]
- stable expression of the basic fibroblast growth factor in 1F6 melanoma cells increases the enzyme expression level 4.5-5fold due to increased myeloid promoter activity, overview; Homo sapiens [Fontijn 2006]
- the enzyme is induced by interleukin-4, IFNgamma, CD3, CD28, and concanavalin A; Homo sapiens [Lendeckel 2004]
- up-regulation of enzyme expression upon stimulation with interleukin-4 and interleukin-13; Homo sapiens [Kunii 2005]
- 1,10-phenanthroline (50% activation at 10 mM); Bombyx mori [Shitomi 2006]
- dithiothreitol (307% activity in the presence of 10 mM); Bos taurus [Migita 2006]
- DTT (activates 3fold at 10 mM); Bos taurus [Migita 2006]
- EDTA (146% activity in the presence of 10 mM); Bos taurus [Migita 2006]
- ethanol (116% activity in the presence of 1 mM); Bos taurus [Migita 2006]
- morphine (increase in activity in the striatum by 28% compared to untreated rats, and slightly in the hypothalamus and amygdala, withdrawal of the opioid reduces enzyme activity by 42%, overview); Rattus norvegicus [Irazusta 2003]
- transforming growth factor-beta1 (transforming growth factor-beta1 at physiological concentrations (0.16 to 2.5 ng/ml) increases expression of CD13 both at mRNA and membrane protein level in a time- and concentration-dependent manner, increased membrane CD13 expression is associated with an increase of its enzyme activity, actinomycin-D abrogates the transforming growth factor-beta1-induced up-regulation of CD13); Homo sapiens [Gabrilovac 2008]

Inhibitors (-):
- Tie-2 antisense (but not Tie-2 sense) treatment significantly reduces CD13 expression and abolishes angiopoieting-1-induced CD13 expression in pericytes; Homo sapiens [Cai 2008]
- competition study of inhibitors; Rattus norvegicus [Noble 2000]
- computational inhibitor design, inhibition mechanism, structural requirements of phosphinate inhibitors for binding and inhibition, overview; Sus scrofa [Grembecka 2003]
- detection of en endogenous inhibior; Escherichia coli [Jankiewicz 2003]
- enzyme inhibitors can act as anti-hypertensive drugs; Homo sapiens [Iturrioz 2004]
- enzyme inhibitors: chemistry, biological evaluations, and therapeutic prospects, behaviour in clinical trials, overview; Homo sapiens [Bauvois 2006]
- inhibition by a CD13 blocking antibody, no inhibition by pepstatin, leupeptin, or aprotinin alone or in combination; Homo sapiens [Cowburn 2006]
- inhibitor binding site and mechanism, the enzyme is also inhibited by hydroxamate, carboxylate, sulfhydryl, and sulfodiimide derivatives of phosphoric acid, by beta-amino-thiol reagents, and alpha-aminophosphonates, overview; Homo sapiens [Xu 2005]
- inhibitory potency in decreasing order: angiotensin IV, angiotensin III, divalinal/angiotensin IV, LVV-hemorphin 7, angiotensin 4-8, angiotensin III; Homo sapiens [Demaegdt 2006]
- inhibitory potency of bestatin and derivatives on enzyme activity, umbilical vein endothelial cell vessel formation, and cell invasion and migration, overview; Homo sapiens [Saitoh 2006]
- insulin treatment, by injection in vivo, slighly reduces the lysosomal enzyme level in the kidney and the liver, overview; Mus musculus [Witek 2004]
- neither BNP7787 (i.e. disodium 2,2'-dithio-bis-ethane sulfonate, also named dimesna or Tavocept) nor S-carboxymethyl-L-cysteinyl-glutamate, nor NaCl inhibit human APN; Homo sapiens [Hausheer 2011]
- no inhibition by EDTA; Bombyx mori [Shitomi 2006]
- no inhibition by EDTA and PMSF; Novosphingobium capsulatum [Byun 2001]
- no inhibition by PMSF; Streptomyces lividans [Butler 2004]
- no inhibition by antipain, E64, leupeptin, chymostatin, PCMB, PMSF, amastatin, and puromycin; Mizuhopecten yessoensis [Umetsu 2003]
- no inhibition by pepstatin, phosphoramidon, and aprotinin; Homo sapiens [Kunii 2005]
- no inhibition by psammaplin A analogues psammaplin B, psammaplin C, psammaplin A-1, psammaplin C-1, and psammplin D; Sus scrofa [Shim 2004]
- no inhibition by sulfhydryl reagents; Sus scrofa [Turner 2004]
- no inhibition with PMSF and 4-(2-aminoethyl)-benzenesulfonyl fluoride; Eimeria tenella [Fetterer 2005]
- no or poor inhibition by leupeptin, PMSF, E64, and pepstatin; Brucella melitensis [Contreras-Rodriguez 2003]
- not inhibited by PAQ-22; there is a significant reduction of APN mRNA and protein expression, as well as enzymatic activity, in high-grade meningiomas; Homo sapiens [Mawrin 2009]
- not inhibited by trans-(3S,5R,6R,9S)-megastigman-7-ene-3,5,6,9-tetraol 3-O-glucoside and trans-(3S,5R,6R,9S)-megastigman-7-ene-3,5,6,9-tetraol 9-O-glucoside; Homo sapiens [Morikawa 2008a]
- not inhibitory: leupeptin; Brucella melitensis [Contreras-Rodriguez 2006]
- poor or no inhibition by Fe2+; Escherichia coli [Golich 2006]
- structural features of natural peptide hormone inhibitors, overview; Homo sapiens [Lendeckel 2004]
- the enzyme expression is down-regulated during homotypic aggregation, while the enzyme induced the homotypic aggregation, overview, CD13-mediated homotypic aggregation is inhibited by several MAP kinase inhibitors, e.g. herbimycin, phosphatidylinositol-3-kinase inhibitor LY294002, MEK1 inhibitor PD98059, p38 inhibitor SB203580, genistein, and, to a lesser extent, Ro-31-8220 and bisindolylmaleimide I, which are inhibitors of protein kinase C; Homo sapiens [Mina-Osorio 2006a]
- the enzyme is puromycin-insensitive; Rattus norvegicus [Irazusta 2003, Gasparello-Clemente 2003]
- the neuropeptide substance P inhibits enkephalin cleavage by CD13; Homo sapiens [Mina-Osorio 2008]
- (+)-4-hydroxypanduratin A (54.8% inhibition at 0.03 mM); Homo sapiens [Morikawa 2008b]
- (+)-isopanduratin A (29.3% inhibition at 0.03 mM); Homo sapiens [Morikawa 2008b]
- (+)-krachaizin A (27.9% inhibition at 0.03 mM); Homo sapiens [Morikawa 2008b]
- (+)-krachaizin B (76.2% inhibition at 0.03 mM); Homo sapiens [Morikawa 2008b]
- (+)-panduratin A (61.4% inhibition at 0.03 mM); Homo sapiens [Morikawa 2008b]
- (-)-4-hydroxypanduratin A (39.6% inhibition at 0.03 mM); Homo sapiens [Morikawa 2008b]
- (-)-isopanduratin A (95.3% inhibition at 0.03 mM); Homo sapiens [Morikawa 2008b]
- (-)-krachaizin A (21.7% inhibition at 0.03 mM); Homo sapiens [Morikawa 2008b]
- (-)-krachaizin B (51.0% inhibition at 0.03 mM); Homo sapiens [Morikawa 2008b]
- (-)-panduratin A (95.2% inhibition at 0.03 mM); Homo sapiens [Morikawa 2008b]
- (1-amino-2-[[(4-methoxyphenyl)methyl]amino]ethyl)phosphonic acid; Homo sapiens, Neisseria meningitidis serogroup B [Weglarz-Tomczak 2016]
- (1-amino-2-anilinoethyl)phosphonic acid; Homo sapiens, Neisseria meningitidis serogroup B [Weglarz-Tomczak 2016]
- (1-amino-2-cyclohexylethyl)phosphonic acid; Homo sapiens [Zhang 2008b]
- (1-amino-2-cyclopentylethyl)phosphonic acid; Homo sapiens [Zhang 2008b]
- (1-amino-2-methylpropyl)(1-hydroxy-3-phenylpropyl)phosphinic acid; Homo sapiens, Rattus norvegicus, Sus scrofa [Zhang 2008b, Grzywa 2010a]
- (1-amino-2-phenylethyl)(1-hydroxy-3-phenylpropyl)phosphinic acid; Homo sapiens, Rattus norvegicus, Sus scrofa [Grzywa 2010a]
- (1-amino-3-cyclohexylpropyl)phosphonic acid; Homo sapiens [Zhang 2008b]
- (1-amino-3-cyclopentylpropyl)phosphonic acid; Homo sapiens [Zhang 2008b]
- (1-amino-3-methylbutyl)(1-hydroxy-3-phenylpropyl)phosphinic acid; Homo sapiens, Rattus norvegicus, Sus scrofa [Zhang 2008b, Grzywa 2010a]
- (1-amino-3-methylbutyl)(1-hydroxypentyl)phosphinic acid; Homo sapiens [Zhang 2008b]
- (1-amino-3-methylbutyl)(2-benzyl-3-oxo-3-phenylpropyl)phosphinic acid; Homo sapiens [Zhang 2008b]
- (1-amino-3-methylbutyl)[amino(phenyl)methyl]phosphinic acid; Homo sapiens [Zhang 2008b]
- (1-amino-3-methylbutyl)phosphinic acid; Homo sapiens [Zhang 2008b]
- (1-amino-3-phenylbutyl)phosphonic acid; Homo sapiens [Zhang 2008b]
- (1-amino-3-phenylpropyl)(2-benzyl-3-oxo-3-phenylpropyl)phosphinic acid; Homo sapiens [Zhang 2008b]
- (1-amino-3-phenylpropyl)phosphinic acid; Homo sapiens, Neisseria meningitidis [Zhang 2008b, Weglarz-Tomczak 2013]
- (1-amino-3-phenylpropyl)phosphonic acid; Neisseria meningitidis [Weglarz-Tomczak 2013]
- (1-amino-4-carbamimidamidobutyl)phosphonic acid; Neisseria meningitidis [Weglarz-Tomczak 2013]
- (1-amino-4-cyclohexylbutyl)phosphonic acid; Homo sapiens [Zhang 2008b]
- (1-amino-5-phenylpentyl)phosphonic acid; Homo sapiens [Zhang 2008b]
- (1-aminobutyl)(1-amino-3-methylbutyl)phosphinic acid; Homo sapiens [Zhang 2008b]
- (1-aminobutyl)(1-hydroxy-2-phenylethyl)phosphinic acid; Homo sapiens, Rattus norvegicus, Sus scrofa [Grzywa 2010a]
- (1-aminobutyl)[amino(phenyl)methyl]phosphinic acid; Homo sapiens [Zhang 2008b]
- (1-aminoethyl)(1-amino-3-methylbutyl)phosphinic acid; Homo sapiens [Zhang 2008b]
- (1-aminoethyl)(2-benzyl-3-oxo-3-phenylpropyl)phosphinic acid; Homo sapiens [Zhang 2008b]
- (1-aminoethyl)[amino(phenyl)methyl]phosphinic acid; Homo sapiens [Zhang 2008b]
- (1-aminoethyl)[hydroxy[4-(propan-2-yl)phenyl]methyl]phosphinic acid; Homo sapiens, Rattus norvegicus, Sus scrofa [Grzywa 2010a]
- (1-aminohexyl)((2-(methoxycarbonyl)benzyl)carbamothioyl)phosphinic acid; Homo sapiens, Rattus norvegicus, Sus scrofa [Grzywa 2010a]
- (1-aminopentyl)(1-hydroxy-2-phenylpropyl)phosphinic acid; Homo sapiens, Rattus norvegicus, Sus scrofa [Grzywa 2010a]
- (1-aminopentyl)(1-hydroxy-3-phenylpropyl)phosphinic acid; Homo sapiens, Rattus norvegicus, Sus scrofa [Grzywa 2010a]
- (1-aminopentyl)[hydroxy(4-hydroxyphenyl)methyl]phosphinic acid; Homo sapiens, Rattus norvegicus, Sus scrofa [Grzywa 2010a]
- (1-aminopropyl)(1-hydroxy-3-phenylpropyl)phosphinic acid; Homo sapiens, Rattus norvegicus, Sus scrofa [Grzywa 2010a]
- (1-benzyl-1H-imidazol-4-yl)methyl 6-oxidanyl-6-oxidanylidene-N-[(3,4,5-trimethoxyphenyl)carbonyl]-L-norleucylalaninate; Homo sapiens [Zhang 2008b]
- (1S)-1-(4,4,5,5-tetramethyl-1,3,2-dioxaborolan-2-yl)ethanaminium acetate (IC50: 70 nM); Homo sapiens [Xu 2005]
- (1S)-2-phenyl-1-(4,4,5,5-tetramethyl-1,3,2-dioxaborolan-2-yl)ethanaminium acetate (IC50: 50 nM); Homo sapiens [Xu 2005]
- (1S)-3-methyl-1-(4,4,5,5-tetramethyl-1,3,2-dioxaborolan-2-yl)butan-1-aminium acetate (IC50: 74 nM); Homo sapiens [Xu 2005]
- (2E)-3-[(1-aminoethyl)(hydroxy)phosphoryl]-2-methylprop-2-enoic acid; Homo sapiens [Zhang 2008b]
- (2E)-N-[(2R)-2-amino-3-phenylpropyl]-3-(3,4-dihydroxyphenyl)-acrylamide hydrochloride; Sus scrofa [Shang 2008b]
- (2E)-N-[(2R)-2-Amino-3-phenylpropyl]-3-phenylacrylamide hydrochloride; Sus scrofa [Shang 2008b]
- (2E,2'E)-N,N'-[disulfanediyldi(ethane-2,1-diyl)]bis[3-(3-bromo-4-hydroxyphenyl)-2-(hydroxyimino)propanamide] (PsA, isolated from a marine sponge, inhibits the enzyme non-competitively and suppresses angiogenesis in vitro, IC50 is 0.018 mM); Sus scrofa [Shim 2004]
- (2R)-N-[5-(4-bromophenyl)-1,3,4-thiadiazol-2-yl]-2-[(benzoyl)amino]-propanamide; Homo sapiens [Li 2009c]
- (2R)-N-[5-(4-bromophenyl)-1,3,4-thiadiazol-2-yl]-2-[(cinnamoyl)amino]-propanamide; Sus scrofa [Tu 2008]
- (2R)-N-[5-(4-bromophenyl)-1,3,4-thiadiazol-2-yl]-2-[(p-coumaroyl)amino]-propanamide; Sus scrofa [Tu 2008]
- (2R)-N-[5-(4-bromophenyl)-1,3,4-thiadiazol-2-yl]-2-[(p-methoxycinnamoyl)amino]-propanamide; Sus scrofa [Tu 2008]
- (2R)-N-[5-(4-bromophenyl)-1,3,4-thiadiazol-2-yl]-2-[(phenylacetyl)-amino]-propanamide; Homo sapiens [Li 2009c]
- (2R)-N-[5-(4-bromophenyl)-1,3,4-thiadiazol-2-yl]-2-[(phenylacetyl)amino]-propanamide; Sus scrofa [Li 2008]
- (2R)-N-[5-(4-bromophenyl)-1,3,4-thiadiazol-2-yl]-2-[(phenylsulfonyl)-amino]-propanamide; Homo sapiens [Li 2009c]
- (2R)-N-[5-(4-bromophenyl)-1,3,4-thiadiazol-2-yl]-2-[(phenylsulfonyl)amino]-propanamide; Sus scrofa [Li 2008]
- (2R)-N-[5-(4-chlorophenyl)-1,3,4-thiadiazol-2-yl]-2-[(benzoyl)amino]-propanamide; Homo sapiens [Li 2009c]
- (2R)-N-[5-(4-chlorophenyl)-1,3,4-thiadiazol-2-yl]-2-[(cinnamoyl)amino]-propanamide; Sus scrofa [Tu 2008]
- (2R)-N-[5-(4-chlorophenyl)-1,3,4-thiadiazol-2-yl]-2-[(p-coumaroyl)amino]-propanamide; Sus scrofa [Tu 2008]
- (2R)-N-[5-(4-chlorophenyl)-1,3,4-thiadiazol-2-yl]-2-[(p-methoxycinnamoyl)amino]-propanamide; Sus scrofa [Tu 2008]
- (2R)-N-[5-(4-chlorophenyl)-1,3,4-thiadiazol-2-yl]-2-[(phenylacetyl)-amino]-propanamide; Homo sapiens [Li 2009c]
- (2R)-N-[5-(4-chlorophenyl)-1,3,4-thiadiazol-2-yl]-2-[(phenylacetyl)amino]-propanamide; Sus scrofa [Li 2008]
- (2R)-N-[5-(4-chlorophenyl)-1,3,4-thiadiazol-2-yl]-2-[(phenylsulfonyl)-amino]-propanamide; Homo sapiens [Li 2009c]
- (2R)-N-[5-(4-chlorophenyl)-1,3,4-thiadiazol-2-yl]-2-[(phenylsulfonyl)amino]-propanamide; Sus scrofa [Li 2008]
- (2R)-N-[5-(4-fluorophenyl)-1,3,4-thiadiazol-2-yl]-2-[(benzoyl)amino]-propanamide; Homo sapiens [Li 2009c]
- (2R)-N-[5-(4-fluorophenyl)-1,3,4-thiadiazol-2-yl]-2-[(cinnamoyl)amino]-propanamide; Sus scrofa [Tu 2008]
- (2R)-N-[5-(4-fluorophenyl)-1,3,4-thiadiazol-2-yl]-2-[(p-coumaroyl)amino]-propanamide; Sus scrofa [Tu 2008]
- (2R)-N-[5-(4-fluorophenyl)-1,3,4-thiadiazol-2-yl]-2-[(p-methoxycinnamoyl)amino]-propanamide; Sus scrofa [Tu 2008]
- (2R)-N-[5-(4-fluorophenyl)-1,3,4-thiadiazol-2-yl]-2-[(phenylacetyl)-amino]-propanamide; Homo sapiens [Li 2009c]
- (2R)-N-[5-(4-fluorophenyl)-1,3,4-thiadiazol-2-yl]-2-[(phenylacetyl)amino]-propanamide; Sus scrofa [Li 2008]
- (2R)-N-[5-(4-fluorophenyl)-1,3,4-thiadiazol-2-yl]-2-[(phenylsulfonyl)amino]-propanamide; Sus scrofa, Homo sapiens [Li 2008, Li 2009c]
- (2R)-N-[5-(4-methoxyphenyl)-1,3,4-thiadiazol-2-yl]-2-[(benzoyl)amino]-propanamide; Homo sapiens [Li 2009c]
- (2R)-N-[5-(4-methoxyphenyl)-1,3,4-thiadiazol-2-yl]-2-[(cinnamoyl)amino]-propanamide; Sus scrofa [Tu 2008]
- (2R)-N-[5-(4-methoxyphenyl)-1,3,4-thiadiazol-2-yl]-2-[(p-coumaroyl)amino]-propanamide; Sus scrofa [Tu 2008]
- (2R)-N-[5-(4-methoxyphenyl)-1,3,4-thiadiazol-2-yl]-2-[(p-methoxycinnamoyl)amino]-propanamide; Sus scrofa [Tu 2008]
- (2R)-N-[5-(4-methoxyphenyl)-1,3,4-thiadiazol-2-yl]-2-[(phenylacetyl)-amino]-propanamide; Homo sapiens [Li 2009c]
- (2R)-N-[5-(4-methoxyphenyl)-1,3,4-thiadiazol-2-yl]-2-[(phenylacetyl)amino]-propanamide; Sus scrofa [Li 2008]
- (2R)-N-[5-(4-methoxyphenyl)-1,3,4-thiadiazol-2-yl]-2-[(phenylsulfonyl)amino]-propanamide; Sus scrofa, Homo sapiens [Li 2008, Li 2009c]
- (2R)-N-[5-(4-methylphenyl)-1,3,4-thiadiazol-2-yl]-2-[(benzoyl)amino]-propanamide; Homo sapiens [Li 2009c]
- (2R)-N-[5-(4-methylphenyl)-1,3,4-thiadiazol-2-yl]-2-[(cinnamoyl)amino]-propanamide; Sus scrofa [Tu 2008]
- (2R)-N-[5-(4-methylphenyl)-1,3,4-thiadiazol-2-yl]-2-[(p-coumaroyl)amino]-propanamide; Sus scrofa [Tu 2008]
- (2R)-N-[5-(4-methylphenyl)-1,3,4-thiadiazol-2-yl]-2-[(p-methoxycinnamoyl)amino]-propanamide; Sus scrofa [Tu 2008]
- (2R)-N-[5-(4-methylphenyl)-1,3,4-thiadiazol-2-yl]-2-[(phenylacetyl)-amino]-propanamide; Homo sapiens [Li 2009c]
- (2R)-N-[5-(4-methylphenyl)-1,3,4-thiadiazol-2-yl]-2-[(phenylacetyl)amino]-propanamide; Sus scrofa [Li 2008]
- (2R)-N-[5-(4-methylphenyl)-1,3,4-thiadiazol-2-yl]-2-[(phenylsulfonyl)-amino]-propanamide; Homo sapiens [Li 2009c]
- (2R)-N-[5-(4-methylphenyl)-1,3,4-thiadiazol-2-yl]-2-[(phenylsulfonyl)amino]-propanamide; Sus scrofa [Li 2008]
- (2R)-N-[5-(4-nitrophenyl)-1,3,4-thiadiazol-2-yl]-2-[(cinnamoyl)amino]-propanamide; Sus scrofa [Tu 2008]
- (2R)-N-[5-(4-nitrophenyl)-1,3,4-thiadiazol-2-yl]-2-[(p-coumaroyl)amino]-propanamide; Sus scrofa [Tu 2008]
- (2R)-N-[5-(4-nitrophenyl)-1,3,4-thiadiazol-2-yl]-2-[(p-methoxycinnamoyl)amino]-propanamide; Sus scrofa [Tu 2008]
- (2R)-N-[5-(4-nitrorophenyl)-1,3,4-thiadiazol-2-yl]-2-[(benzoyl)amino]-propanamide; Homo sapiens [Li 2009c]
- (2R)-N-[5-(4-nitrorophenyl)-1,3,4-thiadiazol-2-yl]-2-[(phenylacetyl)-amino]-propanamide; Homo sapiens [Li 2009c]
- (2R)-N-[5-(4-nitrorophenyl)-1,3,4-thiadiazol-2-yl]-2-[(phenylacetyl)amino]-propanamide; Sus scrofa [Li 2008]
- (2R)-N-[5-(4-nitrorophenyl)-1,3,4-thiadiazol-2-yl]-2-[(phenylsulfonyl)-amino]-propanamide; Homo sapiens [Li 2009c]
- (2R)-N-[5-(4-nitrorophenyl)-1,3,4-thiadiazol-2-yl]-2-[(phenylsulfonyl)amino]-propanamide; Sus scrofa [Li 2008]
- (2R)-N-[5-phenyl-1,3,4-thiadiazol-2-yl]-2-[(benzoyl)-amino]-propanamide; Homo sapiens [Li 2009c]
- (2R)-N-[5-phenyl-1,3,4-thiadiazol-2-yl]-2-[(cinnamoyl)amino]-propanamide; Sus scrofa [Tu 2008]
- (2R)-N-[5-phenyl-1,3,4-thiadiazol-2-yl]-2-[(p-coumaroyl)amino]-propanamide; Sus scrofa [Tu 2008]
- (2R)-N-[5-phenyl-1,3,4-thiadiazol-2-yl]-2-[(p-methoxycinnamoyl)amino]-propanamide; Sus scrofa [Tu 2008]
- (2R)-N-[5-phenyl-1,3,4-thiadiazol-2-yl]-2-[(phenylacetyl)amino]-propanamide; Sus scrofa, Homo sapiens [Li 2008, Li 2009c]
- (2R)-N-[5-phenyl-1,3,4-thiadiazol-2-yl]-2-[(phenylsulfonyl)amino]-propanamide; Sus scrofa, Homo sapiens [Li 2008, Li 2009c]
- (2R,3S)-2-amino-3-hydroxy-3-(4-nitrophenyl)-N-pentylpropanamide; Sus scrofa [Yang 2009]
- (2R,3S)-2-amino-3-hydroxy-3-(4-nitrophenyl)-N-phenethylpropanamide; Sus scrofa [Yang 2009]
- (2R,3S)-2-amino-3-hydroxy-3-(4-nitrophenyl)-N-propylpropanamide; Sus scrofa [Yang 2009]
- (2R,3S)-2-amino-3-hydroxy-3-(4-nitrophenyl)propanoic acid (moderate APN inhibition); Sus scrofa [Yang 2009]
- (2R,3S)-2-amino-3-hydroxy-N-((S)-1-(hydroxyamino)-1-oxo-3-phenylpropan-2-yl)-3-(4-nitrophenyl)propanamide; Sus scrofa [Yang 2009]
- (2R,3S)-2-amino-3-hydroxy-N-((S)-1-hydroxy-3-phenylpropan-2-yl)-3-(4-nitrophenyl)propanamide; Sus scrofa [Yang 2009]
- (2R,3S)-2-amino-3-hydroxy-N-(4-hydroxyphenethyl)-3-(4-nitrophenyl) propanamide; Sus scrofa [Yang 2009]
- (2R,3S)-2-amino-3-hydroxy-N-(4-methoxybenzyl)-3-(4-nitrophenyl)propanamide; Sus scrofa [Yang 2009]
- (2R,3S)-2-amino-3-hydroxy-N-isopropyl-3-(4-nitrophenyl)propanamide; Sus scrofa [Yang 2009]
- (2R,3S)-2-amino-N-(2-(benzo[d][1,3]dioxol-5-yl)ethyl)-3-hydroxy-3-(4-nitrophenyl)propanamide; Sus scrofa [Yang 2009]
- (2R,3S)-2-amino-N-(2-chlorophenethyl)-3-hydroxy-3-(4-nitrophenyl)propanamide; Sus scrofa [Yang 2009]
- (2R,3S)-2-amino-N-(4-fluorobenzyl)-3-hydroxy-3-(4-nitrophenyl)propanamide; Sus scrofa [Yang 2009]
- (2R,3S)-2-amino-N-butyl-3-hydroxy-3-(4-nitrophenyl)propanamide; Sus scrofa [Yang 2009]
- (2R,3S)-2-amino-N-cyclohexyl-3-hydroxy-3-(4-nitrophenyl)propanamide; Sus scrofa [Yang 2009]
- (2S)-2,5-amino-N-[(2R)-2-amino-3-phenylpropyl]-valeramide hydrochloride; Sus scrofa [Shang 2008b]
- (2S)-2,6-amino-N-[(2R)-2-amino-3-phenylpropyl]caproylamide hydrochloride; Sus scrofa [Shang 2008b]
- (2S)-2-amino-3-hydroxyl-N-[(2R)-2-amino-3-phenylpropyl]propionamide hydrochloride; Sus scrofa [Shang 2008b]
- (2S)-2-amino-3-methyl-N-[(2R)-2-amino-3-phenylpropyl]propionamide hydrochloride; Sus scrofa [Shang 2008b]
- (2S)-2-amino-3-thiol-N-[(2R)-2-amino-3-phenylpropyl]propionamide hydrochloride; Sus scrofa [Shang 2008b]
- (2S)-2-amino-4-methyl-N-[(2R)-2-amino-3-phenylpropyl]valeramide hydrochloride; Sus scrofa [Shang 2008b]
- (2S)-2-amino-4-methylthio-N-[(2R)-2-amino-3-phenylpropyl]butyramide hydrochloride; Sus scrofa [Shang 2008b]
- (2S)-2-amino-N-[(2R)-2-amino-3-phenylpropyl]-propionamide hydrochloride; Sus scrofa [Shang 2008b]
- (2S)-2-amino-N-[(3S)-1-[2-(hydroxyamino)-2-oxoethyl]-2,6-dioxopiperidin-3-yl]-3-phenylpropanamide; Homo sapiens [Inagaki 2010]
- (2S,3R)-3-amino-2-hydroxy-4-phenyl-N-1,3-thiazol-2-ylbutanamide; Homo sapiens [Zhang 2008b]
- (2S,3R)-3-amino-2-hydroxy-4-phenylbutanoyl-L-valine; Homo sapiens [Bauvois 2006]
- (2S,3R)-3-amino-2-hydroxy-4-phenylbutanoyl-L-valyl-L-prolyl-(trans-4-hydroxy-L-proline) (i.e. MR387A); Homo sapiens [Bauvois 2006]
- (2S,3R)-3-amino-2-hydroxy-4-phenylbutanoyl-L-valyl-L-prolyl-L-proline (i.e. MR378B); Homo sapiens [Bauvois 2006]
- (2S,3R)-3-amino-2-hydroxy-N-1H-imidazo[4,5-c]pyridin-4-yl-4-phenylbutanamide; Homo sapiens [Zhang 2008b]
- (2S,3R)-3-amino-N-(2,6-dihydroxypyrimidin-4-yl)-2-hydroxy-4-phenylbutanamide; Homo sapiens [Zhang 2008b]
- (2S,3R)-3-amino-N-(5-amino-1,3-thiazol-2-yl)-2-hydroxy-4-phenylbutanamide; Homo sapiens [Zhang 2008b]
- (2S,3R)-3-amino-N-1,3-benzothiazol-2-yl-2-hydroxy-4-phenylbutanamide; Homo sapiens [Zhang 2008b]
- (2Z)-3-amino-3,4-dihydronaphthalen-2(1H)-one O-(2-phenylethyl)oxime hydrochloride; Homo sapiens [Zhang 2008b]
- (2Z)-3-amino-3,4-dihydronaphthalen-2(1H)-one O-(3-phenylpropyl)oxime hydrochloride; Homo sapiens [Zhang 2008b]
- (2Z)-3-amino-3,4-dihydronaphthalen-2(1H)-one O-(4-phenylbutyl)oxime hydrochloride; Homo sapiens [Zhang 2008b]
- (2Z)-3-amino-3,4-dihydronaphthalen-2(1H)-one O-benzyloxime hydrochloride; Homo sapiens [Zhang 2008b]
- (2Z)-3-amino-3,4-dihydronaphthalen-2(1H)-one O-methyloxime hydrochloride; Homo sapiens [Zhang 2008b]
- (2Z)-3-amino-3,4-dihydronaphthalen-2(1H)-one oxime hydrochloride; Homo sapiens [Zhang 2008b]
- (3-Hydroxycarbamoyl-2-phenyl-propionylamino)-phenyl-acetic acid; Rattus norvegicus [Noble 2000]
- (3S)-3-(D-alanylamino)-2-([[(1S)-1-aminoethyl][(3r)-tricyclo[3.3.1.13,7]dec-1-yloxy]phosphoryl]methyl)-5-methylhexanoic acid; Homo sapiens [Zhang 2008b]
- (3S)-N-hydroxy-2-(phenylsulfonyl)-6,10-dioxa-2-azaspiro[4.5]decane-3-carboxamide; Homo sapiens [Zhang 2008b]
- (3S)-N-hydroxy-2-(phenylsulfonyl)-6,11-dioxa-2-azaspiro[4.6]undecane-3-carboxamide; Homo sapiens [Zhang 2008b]
- (3S)-N-hydroxy-2-(phenylsulfonyl)-6,12-dioxa-2-azaspiro[4.7]dodecane-3-carboxamide; Homo sapiens [Zhang 2008b]
- (3S)-N-hydroxy-2-[(4-methylphenyl)sulfonyl]-6,10-dioxa-2-azaspiro[4.5]decane-3-carboxamide; Homo sapiens [Zhang 2008b]
- (3S)-N-hydroxy-2-[(4-methylphenyl)sulfonyl]-6,11-dioxa-2-azaspiro[4.6]undecane-3-carboxamide; Homo sapiens [Zhang 2008b]
- (3S)-N-hydroxy-2-[(4-methylphenyl)sulfonyl]-6,12-dioxa-2-azaspiro[4.7]dodecane-3-carboxamide; Homo sapiens [Zhang 2008b]
- (4R)-4-([(2E)-3-(3,4-dimethoxyphenyl)prop-2-enoyl]amino)-N-hydroxy-1-[(3,4,5-trimethoxyphenyl)carbonyl]-L-prolinamide (IC50: 2.1 nM); Homo sapiens [Xu 2005]
- (4R)-4-(hexanoylamino)-N-hydroxy-1-[(3,4,5-trimethoxyphenyl)carbonyl]-L-prolinamide; Homo sapiens [Zhang 2008b]
- (4R)-4-(hexanoylamino)-N-hydroxy-1-[(3,4,5-trimethoxyphenyl)carbonyl]-L-prolinamide (IC50: 7.7 nM); Homo sapiens [Xu 2005]
- (4R)-4-[[(2E)-3-(3,4-dimethoxyphenyl)prop-2-enoyl]amino]-N-hydroxy-1-[(3,4,5-trimethoxyphenyl)carbonyl]-L-prolinamide; Homo sapiens [Zhang 2008b]
- (4S,E)-4-(3-(3,4-dimethoxyphenyl)acrylamido)-5-(1-methoxy-1-oxopropan-2-ylamino)-5-oxopentanoic acid; Sus scrofa [Li 2009b]
- (4S,E)-4-(3-(3,4-dimethoxyphenyl)acrylamido)-5-(1-methoxy-3-methyl-1-oxobutan-2-ylamino)-5-oxopentanoic acid; Sus scrofa [Li 2009b]
- (4S,E)-4-(3-(3,4-dimethoxyphenyl)acrylamido)-5-(3-(4-fluorophenyl)-1-methoxy-1-oxopropan-2-ylamino)-5-oxopentanoic acid; Sus scrofa [Li 2009b]
- (4S,E)-5-(1,4-dimethoxy-1,4-dioxobutan-2-ylamino)-4-(3-(3,4-dimethoxyphenyl)acrylamido)-5-oxopentanoic acid; Sus scrofa [Li 2009b]
- (aminomethyl)(1-amino-3-methylbutyl)phosphinic acid; Homo sapiens [Zhang 2008b]
- (aminomethyl)[amino(phenyl)methyl]phosphinic acid; Homo sapiens [Zhang 2008b]
- (Leu)3; Escherichia coli [McCaman 1982]
- (R)-4-(4-carboxy-2-(3,4,5-trimethoxybenzamido)butanamido)-2-hydroxybenzoic acid; Sus scrofa [Li 2009a]
- (R)-4-(4-carboxy-2-(3,4,5-trimethoxybenzamido)butanamido)benzoic acid; Sus scrofa [Li 2009a]
- (R)-5-(2,4-difluorophenylamino)-5-oxo-4-(3,4,5-trimethoxybenzamido)pentanoic acid; Sus scrofa [Li 2009a]
- (R)-5-(2,5-dichlorophenylamino)-5-oxo-4-(3,4,5-trimethoxybenzamido)pentanoic acid; Sus scrofa [Li 2009a]
- (R)-5-(2-chloroethylamino)-5-oxo-4-(3,4,5-trimethoxybenzamido)pentanoic acid; Sus scrofa [Li 2009a]
- (R)-5-(2-nicotinoylhydrazinyl)-5-oxo-4-(3,4,5-trimethoxybenzamido)pentanoic acid; Sus scrofa [Li 2009a]
- (R)-5-(3-bromobenzylamino)-5-oxo-4-(3,4,5-trimethoxybenzamido)pentanoic acid; Sus scrofa [Li 2009a]
- (R)-5-(3-chloro-4-fluorophenylamino)-5-oxo-4-(3,4,5-trimethoxybenzamido)pentanoic acid; Sus scrofa [Li 2009a]
- (R)-5-(3-iodobenzylamino)-5-oxo-4-(3,4,5-trimethoxybenzamido)pentanoic acid; Sus scrofa [Li 2009a]
- (R)-5-(4-aminophenylamino)-5-oxo-4-(3,4,5-trimethoxybenzamido)pentanoic acid; Sus scrofa [Li 2009a]
- (R)-5-(4-bromo-2-fluorobenzylamino)-5-oxo-4-(3,4,5-trimethoxybenzamido)pentanoic acid; Sus scrofa [Li 2009a]
- (R)-5-(4-bromophenylamino)-5-oxo-4-(3,4,5-trimethoxybenzamido)pentanoic acid; Sus scrofa [Li 2009a]
- (R)-5-(4-chloro-2-fluorobenzylamino)-5-oxo-4-(3,4,5-trimethoxybenzamido)pentanoic acid; Sus scrofa [Li 2009a]
- (R)-5-(4-chlorophenylamino)-5-oxo-4-(3,4,5-trimethoxybenzamido)pentanoic acid; Sus scrofa [Li 2009a]
- (R)-5-(4-fluorophenylamino)-5-oxo-4-(3,4,5-trimethoxybenzamido)pentanoic acid; Sus scrofa [Li 2009a]
- (R)-5-(4-nitrophenylamino)-5-oxo-4-(3,4,5-trimethoxybenzamido)pentanoic acid; Sus scrofa [Li 2009a]
- (R)-5-[4-(aminosulfonyl)phenylamino]-5-oxo-4-[(3,4,5-trimethoxybenzamido)]pentanoic acid; Sus scrofa [Li 2009a]
- (R)-5-oxo-5-(2-(thiazole-2-carbonyl)hydrazinyl)-4-(3,4,5-trimethoxybenzamido)pentanoic acid; Sus scrofa [Li 2009a]
- (R)-5-oxo-5-(thiazol-2-ylamino)-4-(3,4,5-trimethoxybenzamido)pentanoic acid; Sus scrofa [Li 2009a]
- (R)-5-oxo-5-4-[(1,3-thiazole-2-amino)sulfonyl]phenylamino-4-[(3,4,5-trimethoxybenzamido)]pentanoic acid; Sus scrofa [Li 2009a]
- (S)-2-((2R,3S)-2-amino-3-hydroxy-3-(4-nitrophenyl)-propanamido)-3-(1H-indol-2-yl)propanoic acid; Sus scrofa [Yang 2009]
- (S)-2-((2R,3S)-2-amino-3-hydroxy-3-(4-nitrophenyl)-propanamido)-3-methylbutanoic acid; Sus scrofa [Yang 2009]
- (S)-2-((2R,3S)-2-amino-3-hydroxy-3-(4-nitrophenyl)-propanamido)-3-methylpentanoic acid; Sus scrofa [Yang 2009]
- (S)-2-((2R,3S)-2-amino-3-hydroxy-3-(4-nitrophenyl)-propanamido)-3-phenylpropanoic acid; Sus scrofa [Yang 2009]
- (S)-2-((2R,3S)-2-amino-3-hydroxy-3-(4-nitrophenyl)-propanamido)-4-methylpentanoic acid; Sus scrofa [Yang 2009]
- (S)-2-((2R,3S)-2-amino-3-hydroxy-3-(4-nitrophenyl)-propanamido)-N-hydroxy-4-methylpentanamide; Sus scrofa [Yang 2009]
- (S)-2-((S)-2-((2R,3S)-2-amino-3-hydroxy-3-(4-nitrophenyl)-propanamido)-3-phenylpropanamido)-3-phenylpropanoic acid; Sus scrofa [Yang 2009]
- (S)-2-((S)-2-((2R,3S)-2-amino-3-hydroxy-3-(4-nitrophenyl)-propanamido)-4-methylpentanamido)-3-phenylpropanoic acid; Sus scrofa [Yang 2009]
- (S)-2-amino-N-((S)-1-(2-(hydroxyamino)-2-oxoethyl)-2,6-dioxopiperidin-3-yl)-2-((R)-pyrrolidin-2-yl)acetamide; Sus scrofa [Li 2010]

Enzyme: EC 3.4.11.2: membrane alanyl aminopeptidase.

References:
[McCaman 1982] McCaman, M.T.; Villarejo, M.R. Structured and catalytic properties of peptidase N from Escherichia coli K-12 (1982), Arch. Biochem. Biophys., 213, 384-394.
[Noble 2000] Noble, F.; Luciani, N.; Da Nacimento, S.; Lai-Kuen, R.; Bischoff, L.; Chen, H.; Fournie-Zaluski, M.C.; Roques, B.P. Binding propeties of a highly potent and selecive iodinated aminopeptidase N inhibitor appropriate for radioautography (2000), FEBS Lett., 467, 81-86.
[Contreras-Rodriguez 2003] Contreras-Rodriguez, A.; Ramirez-Zavala, B.; Contreras, A.; Schurig, G.G.; Sriranganathan, N.; Lopez-Merino, A. Purification and characterization of an immunogenic aminopeptidase of Brucella melitensis (2003), Infect. Immun., 71, 5238-5244.
[Byun 2001] Byun, T; Tang, M.; Sloma, A.; Brown, K.M.; Marumoto, C.; Fujii, M.; Blinkovsky, A.M. Aminopeptidase from Sphingomonas capsulata (2001), J. Biol. Chem., 276, 17902-17907.
[Grembecka 2003] Grembecka, J.; Mucha, A.; Cierpicki, T.; Kafarski, P. The most potent organophosphorus inhibitors of leucine aminopeptidase. Structure-based design, chemistry, and activity (2003), J. Med. Chem., 46, 2641-2655.
[Irazusta 2003] Irazusta, J.; Larrinaga, G.; Agirregoitia, N.; Varona, A.; Casis, L. Effects of morphine administration and its withdrawal on rat brain aminopeptidase activities (2003), Regul. Pept., 110, 225-230.
[Jankiewicz 2003] Jankiewicz, U.; Bielawski, W. The properties and functions of bacterial aminopeptidases (2003), Acta Microbiol. Pol., 52, 217-231.
[Lendeckel 2004] Lendeckel, U.; Bukowska, A.; Laettig, J.H.; Brandt, W. Alanyl-aminopeptidases in human T cells. Structures and functions (2004), Aminopeptidases in Biology and Disease (Hooper, N. M. ; Lendechel, U. , eds. ), 2, 201-227.
[Iturrioz 2004] Iturrioz, X.; Reaux-Le Goazigo, A.; Llorens-Cortes, C. Aminopeptidase inhibitors as anti-hypertensive drugs (2004), Aminopeptidases in Biology and Disease (Hooper, N. M. ; Lendechel, U. , eds. ), 2, 229-250.
[Saitoh 2006] Saitoh, Y.; Koizumi, K.; Minami, T.; Sekine, K.; Sakurai, H.; Saiki, I. A derivative of aminopeptidase inhibitor (BE15) has a dual inhibitory effect of invasion and motility on tumor and endothelial cells (2006), Biol. Pharm. Bull., 29, 709-712.
[Migita 2006] Migita, K.; Nishimura, T. Purification and characterization of a Cl--activated aminopeptidase from bovine skeletal muscle (2006), Biosci. Biotechnol. Biochem., 70, 1110-1117.
[Fontijn 2006] Fontijn, D.; Duyndam, M.C.; van Berkel, M.P.; Yuana, Y.; Shapiro, L.H.; Pinedo, H.M.; Broxterman, H.J.; Boven, E. CD13/Aminopeptidase N overexpression by basic fibroblast growth factor mediates enhanced invasiveness of 1F6 human melanoma cells (2006), Br. J. Cancer, 94, 1627-1636.
[Shim 2004] Shim, J.S.; Lee, H.S.; Shin, J.; Kwon, H.J. Psammaplin A, a marine natural product, inhibits aminopeptidase N and suppresses angiogenesis in vitro (2004), Cancer Lett., 203, 163-169.
[Umetsu 2003] Umetsu, H.; Arai, M.; Ota, T.; Kudo, R.; Sugiura, H.; Ishiyama, H.; Sasaki, K. Purification and properties of an aminopeptidase from the mid-gut gland of scallop (Patinopecten yessoensis) (2003), Comp. Biochem. Physiol. B, 136B, 935-942.
[Xu 2005] Xu, W.; Li, Q. Progress in the development of aminopeptidase N (APN/CD13) inhibitors (2005), Curr. Med. Chem., 5, 281-301.
[Turner 2004] Turner, A.J. Membrane alanyl aminopeptidase (2004), Handbook of Proteolytic Enzymes (Barrett, J. ; Rawlings, N. D. ; Woessner, J. F. , eds. ), 1, 289-294.
[Butler 2004] Butler, M.J. Aminopeptidase N (Streptomyces lividans) (2004), Handbook of Proteolytic Enzymes (Barrett, J. ; Rawlings, N. D. ; Woessner, J. F. , eds. ), 1, 322-323.
[Shitomi 2006] Shitomi, Y.; Hayakawa, T.; Hossain, D.M.; Higuchi, M.; Miyamoto, K.; Nakanishi, K.; Sato, R.; Hori, H. A novel 96-kDa aminopeptidase localized on epithelial cell membranes of Bombyx mori midgut, which binds to Cry1Ac toxin of Bacillus thuringiensis (2006), J. Biochem., 139, 223-233.
[Cowburn 2006] Cowburn, A.S.; Sobolewski, A.; Reed, B.J.; Deighton, J.; Murray, J.; Cadwallader, K.A.; Bradley, J.R.; Chilvers, E.R. Aminopeptidase N (CD13) regulates tumor necrosis factor-alpha-induced apoptosis in human neutrophils (2006), J. Biol. Chem., 281, 12458-12467.
[Mabjeesh 2005] Mabjeesh, S.J.; Gal-Garber, O.; Milgram, J.; Feuermann, Y.; Cohen-Zinder, M.; Shamay, A. Aminopeptidase N gene expression and abundance in caprine mammary gland is influenced by circulating plasma peptide (2005), J. Dairy Sci., 88, 2055-2064.
[Mina-Osorio 2006a] Mina-Osorio, P.; Shapiro, L.H.; Ortega, E. CD13 in cell adhesion: aminopeptidase N (CD13) mediates homotypic aggregation of monocytic cells (2006), J. Leukocyte Biol., 79, 719-730.
[Fetterer 2005] Fetterer, R.H.; Miska, K.B.; Barfield, R.C. Partial purification and characterization of an aminopeptidase from Eimeria tenella (2005), J. Parasitol., 91, 1280-1286.
[Kunii 2005] Kunii, R.; Nemoto, E.; Kanaya, S.; Tsubahara, T.; Shimauchi, H. Expression of CD13/aminopeptidase N on human gingival fibroblasts and up-regulation upon stimulation with interleukin-4 and interleukin-13 (2005), J. Periodontal Res., 40, 138-146.
[Bauvois 2006] Bauvois, B.; Dauzonne, D. Aminopeptidase-N/CD13 (EC 3.4.11.2) inhibitors: chemistry, biological evaluations, and therapeutic prospects (2006), Med. Res. Rev., 26, 88-130.
[Witek 2004] Witek, B.; Ochwanowska, E.; Kolataj, A.; Krol, T.; Baranowska, D.; Rafay, J. Insulin-induced changes of proteolytic activity of the lysosomal enzymes (2004), Neuroendocrinol. Lett., 25, 83-86.
[Gasparello-Clemente 2003] Gasparello-Clemente, E.; Casis, L.; Varona, A.; Gil, J.; Irazusta, J.; Silveira, P.F. Aminopeptidases in visceral organs during alterations in body fluid volume and osmolality (2003), Peptides, 24, 1367-1372.
[Golich 2006] Golich, F.C.; Han, M.; Crowder, M.W. Over-expression, purification, and characterization of aminopeptidase N from Escherichia coli (2006), Protein Expr. Purif., 47, 634-639.
[Demaegdt 2006] Demaegdt, H.; Lenaerts, P.J.; Swales, J.; De Backer, J.P.; Laeremans, H.; Le, M.T.; Kersemans, K.; Vogel, L.K.; Michotte, Y.; Vanderheyden, P.; Vauquelin, G. Angiotensin AT4 receptor ligand interaction with cystinyl aminopeptidase and aminopeptidase N: [125I]angiotensin IV only binds to the cystinyl aminopeptidase apo-enzyme (2006), Eur. J. Pharmacol., 546, 19-27.
[Contreras-Rodriguez 2006] Contreras-Rodriguez, A.; Seleem, M.N.; Schurig, G.G.; Sriranganathan, N.; Boyle, S.M.; Lopez-Merino, A. Cloning, expression and characterization of immunogenic aminopeptidase N from Brucella melitensis (2006), FEMS Immunol. Med. Microbiol., 48, 252-256.
[Li 2008] Li, S.H.; Li, G.; Huang, H.M.; Xiong, F.; Liu, C.M.; Tu, G.G. The synthesis and preliminary activity assay in vitro of peptide-like derivatives as APN inhibitors (2008), Arch. Pharm. Res., 31, 1231-1239.
[Tu 2008] Tu, G.; Li, S.; Huang, H.; Li, G.; Xiong, F.; Mai, X.; Zhu, H.; Kuang, B.; Xu, W.F. Novel aminopeptidase N inhibitors derived from 1,3,4-thiadiazole scaffold (2008), Bioorg. Med. Chem., 16, 6663-6668.
[Shang 2008b] Shang, L.; Wang, Q.; Fang, H.; Mu, J.; Wang, X.; Yuan, Y.; Wang, B.; Xu, W. Novel 3-phenylpropane-1,2-diamine derivates as inhibitors of aminopeptidase N (APN) (2008), Bioorg. Med. Chem., 16, 9984-9990.
[Li 2009a] Li, X.; Wang, J.; Li, J.; Wu, J.; Li, Y.; Zhu, H.; Fan, R.; Xu, W. Novel aminopeptidase N inhibitors derived from antineoplaston AS2-5 (Part I) (2009), Bioorg. Med. Chem., 17, 3053-3060.
[Li 2009b] Li, X.; Wang, Y.; Wu, J.; Li, Y.; Wang, Q.; Xu, W. Novel aminopeptidase N inhibitors derived from antineoplaston AS2-5 (Part II) (2009), Bioorg. Med. Chem., 17, 3061-3071.
[Mawrin 2009] Mawrin, C.; Wolke, C.; Haase, D.; Krueger, S.; Firsching, R.; Keilhoff, G.; Paulus, W.; Gutmann, D.H.; Lal, A.; Lendeckel, U. Reduced activity of CD13/aminopeptidase N (APN) in aggressive meningiomas is associated with increased levels of SPARC (2009), Brain Pathol., 20, 200-210.
[Morikawa 2008a] Morikawa, T.; Xie, H.; Wang, T.; Matsuda, H.; Yoshikawa, M. Bioactive constituents from Chinese natural medicines. XXXII. aminopeptidase N and aldose reductase inhibitors from Sinocrassula indica: structures of sinocrassosides B4, B5, C1, and D1-D3 (2008), Chem. Pharm. Bull., 56, 1438-1444.
[Morikawa 2008b] Morikawa, T.; Funakoshi, K.; Ninomiya, K.; Yasuda, D.; Miyagawa, K.; Matsuda, H.; Yoshikawa, M. Medicinal foodstuffs. XXXIV. Structures of new prenylchalcones and prenylflavanones with TNF-alpha and aminopeptidase N inhibitory activities from Boesenbergia rotunda (2008), Chem. Pharm. Bull., 56, 956-962.
[Zhang 2008b] Zhang, X.; Xu, W. Aminopeptidase N (APN/CD13) as a target for anti-cancer agent design (2008), Curr. Med. Chem., 15, 2850-2865.
[Gabrilovac 2008] Gabrilovac, J.; Breljak, D.; Cupic, B. Regulation of aminopeptidase N (EC 3.4.11.2; APN; CD13) on the HL-60 cell line by TGF-beta1 (2008), Int. Immunopharmacol., 8, 613-623.
[Cai 2008] Cai, J.; Kehoe, O.; Smith, G.M.; Hykin, P.; Boulton, M.E. The angiopoietin/Tie-2 system regulates pericyte survival and recruitment in diabetic retinopathy (2008), Invest. Ophthalmol. Vis. Sci., 49, 2163-2171.
[Li 2009c] Li, S.H.; Li, G.; Huang, H.M.; Xiong, F.; Mai, X.; Kuang, B.H.; Liu, C.M.; Tu, G.G. Synthesis of 1,3,4-thiadiazole derivatives as aminopeptidase N inhibitors (2009), Pharmazie, 64, 67-70.
[Teranishi 2008] Teranishi, J.; Ishiguro, H.; Hoshino, K.; Noguchi, K.; Kubota, Y.; Uemura, H. Evaluation of role of angiotensin III and aminopeptidases in prostate cancer cells (2008), Prostate, 68, 1666-1673.
[Mina-Osorio 2008] Mina-Osorio, P. The moonlighting enzyme CD13: old and new functions to target (2008), Trends Mol. Med., 14, 361-371.
[Grzywa 2010a] Grzywa, R.; Oleksyszyn, J.; Salvesen, G.S.; Drag, M. Identification of very potent inhibitor of human aminopeptidase N (CD13) (2010), Bioorg. Med. Chem. Lett., 20, 2497-2499.
[Yang 2009] Yang, K.; Wang, Q.; Su, L.; Fang, H.; Wang, X.; Gong, J.; Wang, B.; Xu, W. Design and synthesis of novel chloramphenicol amine derivatives as potent aminopeptidase N (APN/CD13) inhibitors (2009), Bioorg. Med. Chem., 17, 3810-3817.
[Inagaki 2010] Inagaki, Y.; Tang, W.; Zhang, L.; Du, G.; Xu, W.; Kokudo, N. Novel aminopeptidase N (APN/CD13) inhibitor 24F can suppress invasion of hepatocellular carcinoma cells as well as angiogenesis (2010), Biosci. Trends, 4, 56-60.
[Hausheer 2011] Hausheer, F.H.; Parker, A.R.; Petluru, P.N.; Jair, K.W.; Chen, S.; Huang, Q.; Chen, X.; Ayala, P.Y.; Shanmugarajah, D.; Kochat, H. Mechanistic study of BNP7787-mediated cisplatin nephroprotection: modulation of human aminopeptidase N (2011), Cancer Chemother. Pharmacol., 67, 381-391.
[Li 2010] Li, Q.; Fang, H.; Wang, X.; Xu, W. Novel cyclic-imide peptidomimetics as aminopeptidase N inhibitors. Structure-based design, chemistry and activity evaluation. II (2010), Eur. J. Med. Chem., 45, 1618-1626.
[Weglarz-Tomczak 2013] Weglarz-Tomczak, E.; Poreba, M.; Byzia, A.; Berlicki, L.; Nocek, B.; Mulligan, R.; Joachimiak, A.; Drag, M.; Mucha, A. An integrated approach to the ligand binding specificity of Neisseria meningitidis M1 alanine aminopeptidase by fluorogenic substrate profiling, inhibitory studies and molecular modeling (2013), Biochimie, 95, 419-428.
[Weglarz-Tomczak 2016] Weglarz-Tomczak, E.; Berlicki, L.; Pawelczak, M.; Nocek, B.; Joachimiak, A.; Mucha, A. A structural insight into the P1S1 binding mode of diaminoethylphosphonic and phosphinic acids, selective inhibitors of alanine aminopeptidases (2016), Eur. J. Med. Chem., 117, 187-196 .